putative thiamine transport system permease protein
KEGG ortholog K24988
Symbol: thiX

[Functional classification]
  KEGG Orthology (KO) > Brite Hierarchies > Protein families: signaling and cellular processes > Transporters
  Transporters > ABC transporters, prokaryotic type > Mineral and organic ion transporters > Putative thiamine transporter

[Cross-references]
  COG: COG0600
  TC: 3.A.1.17.8 3.A.1.17.13

[References]
  Rodionova IA et al. Genomic distribution of B-vitamin auxotrophy and uptake transporters in environmental bacteria from the Chloroflexi phylum. Environ Microbiol Rep 7:204-10 (2015) doi:10.1111/1758-2229.12227
